Metformin: treating the cause of Fanconi anemia?
Metformin: treating the cause of Fanconi anemia?. Gerry P. Crossan. Blood. 2016 Dec 15;128(24):2748-2750. PMC5305048

Treatment of a Fanconi mouse model with metformin partially suppresses cancer predisposition and rescues HSC defects. Under conditions of stress, HSCs are recruited into active cell cycling, leading to altered metabolism with the production of additional ROS and potentially an increase in aldehyde production. Metformin may have a metabolic effect on HSCs to reduce the production of these toxic molecules. Metformin can also react with aldehydes, directly rendering them inert and acting as a scavenger for excess aldehydes. Metformin leads to decreased levels of DNA damage circumventing the need for an intact Fanconi DNA repair pathway.

Automatic matches of the figure's words to Homo sapiens gene names (unchecked): FUT1
